SNX complex (SNX1,1a,2,4, PDGF receptor)

Organism: Homo sapiens

Subunits:
Alpha-type platelet-derived growth factor receptor (PDGFRA, UniProt P16234), EC 2.7.10.1. Receptor that binds both PDGFA and PDGFB and has a tyrosine-protein kinase activity
Sorting nexin-1 (SNX1, UniProt Q13596). Involved in several stages of intracellular trafficking. Interacts with membranes containing phosphatidylinositol 3-phosphate (PtdIns(3P)) or phosphatidylinositol 3,5-bisphosphate (PtdIns(3,5)P2) (PubMed:12198132). Acts in part as component of the retromer membrane-deforming SNX-BAR subcomplex. The SNX-BAR retromer mediates retrograde transport of cargo proteins from endosomes to the trans-Golgi network (TGN) and is involved in endosome-to-plasma membrane transport for cargo protein recycling. The SNX-BAR subcomplex functions to deform the donor membrane into a tubular profile called endosome-to-TGN transport carrier (ETC) (Probable). Can sense membrane curvature and has in vitro vesicle-to-membrane remodeling activity (PubMed:19816406, PubMed:23085988). Involved in retrograde endosome-to-TGN transport of lysosomal enzyme receptors (IGF2R, M6PR and SORT1) and Shiginella dysenteria toxin stxB. Plays a role in targeting ligand-activated EGFR to the lysosomes for degradation after endocytosis from the cell surface and release from the Golgi (PubMed:12198132, PubMed:15498486, PubMed:17550970, PubMed:17101778, PubMed:18088323, PubMed:21040701). Involvement in retromer-independent endocytic trafficking of P2RY1 and lysosomal degradation of protease-activated receptor-1/F2R (PubMed:16407403, PubMed:20070609). Promotes KALRN- and RHOG-dependent but retromer-independent membrane remodeling such as lamellipodium formation; the function is dependent on GEF activity of KALRN (PubMed:20604901). Required for endocytosis of DRD5 upon agonist stimulation but not for basal receptor trafficking (PubMed:23152498).
Sorting nexin-2 (SNX2, UniProt O60749). Involved in several stages of intracellular trafficking. Interacts with membranes containing phosphatidylinositol 3-phosphate (PtdIns(3P)) or phosphatidylinositol 3,5-bisphosphate (PtdIns(3,5)P2) (PubMed:16179610). Acts in part as component of the retromer membrane-deforming SNX-BAR subcomplex (PubMed:17101778). The SNX-BAR retromer mediates retrograde transport of cargo proteins from endosomes to the trans-Golgi network (TGN) and is involved in endosome-to-plasma membrane transport for cargo protein recycling. The SNX-BAR subcomplex functions to deform the donor membrane into a tubular profile called endosome-to-TGN transport carrier (ETC) (Probable). Can sense membrane curvature and has in vitro vesicle-to-membrane remodeling activity (PubMed:23085988). Required for retrograde endosome-to-TGN transport of TGN38 (PubMed:20138391). Promotes KALRN- and RHOG-dependent but retromer-independent membrane remodeling such as lamellipodium formation; the function is dependent on GEF activity of KALRN (PubMed:20604901).
Sorting nexin-4 (SNX4, UniProt O95219). May be involved in several stages of intracellular trafficking. Plays a role in recycling endocytosed transferrin receptor and prevent its degradation.